entinostat
Rattus norvegicus, Comparative Toxicogenomics Database, MeSH C118739

Interactions in context:
- [Azacitidine co-treated with entinostat] results in increased expression of BAD mRNA (PMID 21224363)
- [Azacitidine co-treated with entinostat] results in increased expression of BAK1 mRNA (PMID 21224363)
- [Azacitidine co-treated with entinostat] results in increased expression of BIK mRNA (PMID 21224363)
- [Azacitidine co-treated with entinostat] results in increased expression of BOK mRNA (PMID 21224363)
- [Azacitidine co-treated with entinostat] results in increased expression of CDKN1A mRNA (PMID 21224363)
- [Azacitidine co-treated with entinostat] results in decreased methylation of CDKN2A gene (PMID 21224363)
- [Azacitidine co-treated with entinostat] results in increased expression of CDKN2A mRNA (PMID 21224363)
- [Azacitidine co-treated with entinostat] results in decreased expression of DNMT1 protein (PMID 21224363)
